Protein: ABRAXAS1 (abraxas 1, BRCA1 A complex subunit)
Species: Homo sapiens
Database: PhosphoSitePlus regulatory sites
Protein type: DNA repair, damage
UniProt: Q6UWZ7

Modified sites with a known effect (2):
- S404 phosphorylation: MKGFGEYsRSPTF__ | function: molecular association, regulation | protein binding: BRCA1 (induced) | PMID 26778126
- S406 phosphorylation: GFGEYSRsPTF____ | function: molecular association, regulation | process: DNA repair, induced | protein binding: BRCA1 (induced) | note: Abraxas and RAP80 form a complex that interacts with BRCA1. | PMID 17525340
